MNXR164468: reaction in the MetaNetX namespace

Reaction: a reduced flavin + O2 + 30-hydroxyobtusifoliol = an oxidized flavin + 30-oxoobtusifoliol + 2 H2O
Not balanced or not checked.
Compounds:
- a reduced flavin (MNXM728238; chebi:62787), C12H11N4O2*, charge 0, SMILES [*]N1C2=CC(C)=C(C)C=C2NC2=C1NC(=O)NC2=O
- O2 (MNXM735438; chebi:15379), O2, charge 0, SMILES O=O
- 30-hydroxyobtusifoliol (MNXM819103; metacycM:CPD-21438), C30H50O2, charge 0, SMILES C=C(CC[C@@H](C)[C@H]1CC[C@@]2(CO)C3=C(CC[C@]12C)[C@@]1(C)CC[C@H](O)[C@@H](C)[C@@H]1CC3)C(C)C
- an oxidized flavin (MNXM729100; chebi:60531), C12H8N4O2*, charge -1, SMILES [*]N1C2=CC(C)=C(C)C=C2N=C2C(=O)[N-]C(=O)N=C21
- 30-oxoobtusifoliol (MNXM819104; metacycM:CPD-21439), C30H48O2, charge 0, SMILES C=C(CC[C@@H](C)[C@H]1CC[C@@]2(C=O)C3=C(CC[C@]12C)[C@@]1(C)CC[C@H](O)[C@@H](C)[C@@H]1CC3)C(C)C
- H2O (WATER; mnx:WATER), H2O, charge 0, SMILES [H]O[H]

The same reaction in each source database:
- MetaCyc RXN-19832: 30-hydroxyobtusifoliol + dioxygen + a reduced [NADPH-hemoprotein reductase] => 30-oxoobtusifoliol + 2 H2O + an oxidized [NADPH-hemoprotein reductase]
